A biosynthetic gene cluster
Organism: Frankia sp. EAN1pec (NCBI taxon 298653)
Biosynthetic class: PKS
Locus: CP000820.1, positions 2838708-2851386
Annotation: completeness unknown, quality questionable.

Genes, in cluster order
Franean1_2384 (ABW11816.1; 1132 aa, + strand): integral membrane sensor signal transduction histidine kinase
Franean1_2385 (ABW11817.1; 139 aa, + strand): Roadblock/LC7 family protein
Franean1_2386 (ABW11818.1; 123 aa, + strand): protein of unknown function DUF742
Franean1_2387 (ABW11819.1; 207 aa, + strand): protein of unknown function ATP binding
Franean1_2388 (ABW11820.1; 332 aa, + strand): transcriptional regulator, LuxR family
Franean1_2389 (ABW11821.1; 125 aa, + strand): Polyketide synthesis cyclase. predicted role: biosynthetic, additional
Franean1_2390 (ABW11822.1; 85 aa, + strand): putative actinorhodin polyketide synthase acyl carrier protein (ACP) (ActI ORF3). predicted role: biosynthetic, additional; domain order PP-binding
Franean1_2391 (ABW11823.1; 164 aa, + strand): cyclase/dehydrase. predicted role: biosynthetic, additional; domain order Polyketide_cyc
Franean1_2392 (ABW11824.1; 140 aa, + strand): Cupin 2 conserved barrel domain protein
Franean1_2393 (ABW11825.1; 450 aa, + strand): Beta-ketoacyl synthase. predicted role: biosynthetic; domain order PKS_KS(Iterative-KS)
Franean1_2394 (ABW11826.1; 428 aa, + strand): Beta-ketoacyl synthase. predicted role: biosynthetic; domain order PKS_KS(Iterative-KS)
Franean1_2395 (ABW11827.1; 245 aa, + strand): short-chain dehydrogenase/reductase SDR. predicted role: biosynthetic, additional; domain order PKS_KR
Franean1_2396 (ABW11828.1; 107 aa, + strand): Antibiotic biosynthesis monooxygenase
Franean1_2397 (ABW11829.1; 149 aa, + strand): Antibiotic biosynthesis monooxygenase

References: PMID 25837682

This cluster makes frankiamicin (MIBiG BGC0001197).

Compounds
frankiamicin: C24H16O9, 448.0794 Da; SMILES O=C1C2=C(C(O)=C(CC(O)C3=C4C(O)=C(C(O)=O)C(C)=C3)C4=C2)C(C5=C1C=C(O)C=C5O)=O; bioactivity: antibacterial